A KEGG ortholog group

Pathways:
* Adherens junction (map04520)

Functional classification:
* KEGG Orthology (KO) > Brite Hierarchies > Protein families: genetic information processing > Membrane trafficking
* Membrane trafficking > Others > Rho GTPase associated proteins > Rho GTPase-activating proteins

Name of this ortholog: Rho GTPase-activating protein 29
KEGG ortholog K20644
Symbol: ARHGAP29

Genes in model organisms:
* Homo sapiens (human): ARHGAP29
* Mus musculus (house mouse): Arhgap29
* Rattus norvegicus (rat): Arhgap29, Arhgap45
* Danio rerio (zebrafish): arhgap29b, arhgap29a

Cross-references:
* GO: 0005096

References:
* Saras J et al. A novel GTPase-activating protein for Rho interacts with a PDZ domain of the protein-tyrosine phosphatase PTPL1. J Biol Chem 272:24333-8 (1997) PMID:9305890
